Organism: Pseudomonas aeruginosa PAO1
Location: Cytoplasmic
General function: metabolic process, oxidation-reduction process
Specific function: oxidoreductase activity, oxidoreductase activity, acting on the aldehyde or oxo group of donors, NAD or NADP as acceptor

## Reactions
2-Me-Branched-234-Sat-FALD + NAD+ + Water => 2-Me-Branched-234-Sat-FA + NADH + Hydrogen ion
Odd-Straight-Chain-234-Sat-FALD + NAD+ + Water => Odd-Straight-Chain-234-Sat-FA + NADH + Hydrogen ion
Aldehydes + NAD+ + Water => Carboxylates + NADH + Hydrogen ion
Aldehydes + NADP+ + Water => Carboxylates + NADPH + Hydrogen ion

## Gene Ontology
Function: oxidoreductase activity; oxidoreductase activity, acting on the aldehyde or oxo group of donors, NAD or NADP as acceptor
Process: metabolic process; oxidation-reduction process

Protein: probable aldehyde dehydrogenase (PA2217)